# VENTRICULAR FIBRILLATION DURING MYOCARDIAL INFARCTION, SUSCEPTIBILITY TO
Organism: Homo sapiens
Source: DisGeNet, disease

Members (2):
DPP6, SCN5A